Lycoramine
KEGG compound C12233
Also called: 1,2-Dihydrogalanthamine

Properties:
- Formula: C17H23NO3
- Exact mass: 289.1678
- Mol weight: 289.37

Cross-references:
- PubChem: 14378
- KNApSAcK: C00024405
- NIKKAJI: J15.178E
